Category: Dysfibrinogenemia, Congenital
Organism: Homo sapiens
Source: DisGeNet, disease

Members (3):
FGA, FGB, FGG